Organism: Nostoc punctiforme (strain ATCC 29133 / PCC 73102)

Sub-pathway: orotate from (S)-dihydroorotate (quinone route)
Step 1 of 1: Dihydroorotate dehydrogenase (quinone), gene pyrD (Npun_F0913), UniProt B2IU79, EC 1.3.5.2
  (S)-dihydroorotate + a quinone = orotate + a quinol [RHEA:30187]
  Cofactors: FMN
  Location: Cell membrane; Peripheral membrane protein
  Evidence for the pathway: by sequence model

Pathway: UMP biosynthesis via de novo pathway (pyrimidine metabolism) in Nostoc punctiforme (strain ATCC 29133 / PCC 73102).
